Pyrimidines
Rattus norvegicus, Comparative Toxicogenomics Database, MeSH D011743

Effects on cell and tissue processes:
- Enalapril inhibits the reaction [[Streptozocin results in increased positive regulation of DNA catabolic process] which results in increased oxidation of Pyrimidines], in Heart (PMID 21416479)
- Enalapril inhibits the reaction [[Streptozocin results in increased positive regulation of DNA catabolic process] which results in increased oxidation of Pyrimidines], in Liver (PMID 21416479)
- Enalapril inhibits the reaction [[Streptozocin results in increased positive regulation of DNA catabolic process] which results in increased oxidation of Pyrimidines], in Kidney (PMID 21416479)
- [Streptozocin results in increased positive regulation of DNA catabolic process] which results in increased oxidation of Pyrimidines, in Heart (PMID 21416479)
- [Streptozocin results in increased positive regulation of DNA catabolic process] which results in increased oxidation of Pyrimidines, in Liver (PMID 21416479)
- [Streptozocin results in increased positive regulation of DNA catabolic process] which results in increased oxidation of Pyrimidines, in Kidney (PMID 21416479)
